RHEA:40943: 1-hexadecanoyl-2-(9Z-octadecenoyl)-sn-glycero-3-phosphate + H2O = 2-(9Z-octadecenoyl)-sn-glycero-3-phosphate + hexadecanoate + H(+)

Left side:
- 1-hexadecanoyl-2-(9Z-octadecenoyl)-sn-glycero-3-phosphate [1-palmitoyl-2-oleoyl-sn-glycero-3-phosphate(2−)]: CHEBI:64839; formula C37H69O8P, charge -2; SMILES CCCCCCCC/C=C\CCCCCCCC(=O)O[C@H](COC(=O)CCCCCCCCCCCCCCC)COP(=O)([O-])[O-]
- H2O [water]: CHEBI:15377; formula H2O, charge 0; SMILES O
Right side:
- 2-(9Z-octadecenoyl)-sn-glycero-3-phosphate [2-oleoyl-sn-glycero-3-phosphate(2−)]: CHEBI:77593; formula C21H39O7P, charge -2; SMILES CCCCCCCC/C=C\CCCCCCCC(=O)O[C@H](CO)COP(=O)([O-])[O-]
- hexadecanoate: CHEBI:7896; formula C16H31O2, charge -1; SMILES CCCCCCCCCCCCCCCC(=O)[O-]
- H(+) [hydron]: CHEBI:15378; formula H, charge 1; SMILES [H+]
Reaction SMILES (left to right): [H][C@@](COC(=O)CCCCCCCCCCCCCCC)(COP(=O)([O-])[O-])OC(=O)CCCCCCC/C=C\CCCCCCCC.[H]O[H]>>CCCCCCCC/C=C\CCCCCCCC(=O)O[C@H](CO)COP(=O)([O-])[O-].CCCCCCCCCCCCCCCC(=O)[O-].[H+]
Status: approved, chemically balanced.

Enzymes curated in Swiss-Prot (14 proteins, 8 organisms):
- Bos taurus (Bovine): DDHD1, Phospholipase DDHD1 (O46606; physiological direction left-to-right; experimental; PMID:10924127, PMID:7937808)
- Homo sapiens (Human): DDHD2, Triacylglycerol hydrolase DDHD2 (O94830; physiological direction left-to-right; experimental; PMID:11788596); LIPI, Lipase member I (Q6XZB0; physiological direction left-to-right; experimental; PMID:12963729); DDHD1, Phospholipase DDHD1 (Q8NEL9; physiological direction left-to-right; by similarity); LIPH, Lipase member H (Q8WWY8; physiological direction left-to-right; experimental; PMID:12963729)
- Mus musculus (Mouse): Ddhd2, Triacylglycerol hydrolase DDHD2 (Q80Y98; physiological direction left-to-right; by similarity); Ddhd1, Phospholipase DDHD1 (Q80YA3; physiological direction left-to-right; experimental; PMID:30221923); Liph, Lipase member H (Q8CIV3; physiological direction left-to-right; by similarity)
- Danio rerio (Zebrafish) (Brachydanio rerio): liph, Lipase member H (Q6DBU8; physiological direction left-to-right; by similarity)
- Oryctolagus cuniculus (Rabbit): LIPH, Lipase member H (Q9BDJ4; physiological direction left-to-right; by similarity)
- Rattus norvegicus (Rat): Liph, Lipase member H (Q32PY2; physiological direction left-to-right; by similarity)
- Xenopus laevis (African clawed frog): liph-b, Lipase member H-B (Q641F6; physiological direction left-to-right; by similarity); liph-a, Lipase member H-A (Q6PA23; physiological direction left-to-right; by similarity)
- Xenopus tropicalis (Western clawed frog) (Silurana tropicalis): liph, Lipase member H (Q5XGE9; physiological direction left-to-right; by similarity)

Literature: PMID:30221923, PMID:10924127, PMID:11788596, PMID:12963729
